Kinetic measurements of one enzymatic reaction
Homo sapiens: deoxyguanosine kinase (EC 2.7.1.113), DGUOK (Q16854). Source: Metabolism in human cells of the D and L enantiomers of the carbocyclic analog of 2`-deoxyguanosine: substrate activity with deoxycytidine kinase, mitochondrial deoxyguanosine kinase, and 5`-nucleotidase (PMID 9593124).
  forward direction; tissue CEM cell; rate law Michaelis-Menten; recombinant; pH 8; Vmax 1.464e-08 mol s^-1 g^-1, concentration(ATP) 0.04 M, Km(L-2'-Deoxycarbocyclic guanosine) 0.0012 M
Homo sapiens: deoxycytidine kinase (EC 2.7.1.74).
  forward direction; rate law Michaelis-Menten; recombinant; pH 7.4, 37 °C; Km(L-2'-Deoxycarbocyclic guanosine) 0.00063 M, Vmax 0.0002 mol s^-1 g^-1, concentration(L-2'-Deoxycarbocyclic guanosine) 1e-07 to 1e-05 M, concentration(ATP) 0.00678 M
Homo sapiens: 5'-nucleotidase (EC 3.1.3.5).
  forward direction; rate law Michaelis-Menten; recombinant; pH 6.5; concentration(ATP) 0.005 M, Vmax 8.889e-05 mol s^-1 g^-1, Km(L-2'-Deoxycarbocyclic guanosine) 0.013 M

Reaction: ATP + L-2'-Deoxycarbocyclic guanosine <-> ADP + L-2'-Deoxycarbocyclic guanosine 5'-phosphate (SABIO-RK)